Candidate Homo sapiens genes, from OCR of the figure and alias matching: KAT2B, LGALS3BP, CCN1, PTK2

Caption: Known mechanisms how endosialin promotes tumor cell proliferation, adhesion and migration. Endosialin expressed in CAFs binds with Mac-2BP/90K expressed in tumor cells to promote tumor cell adhesion and migration. Tumor cell expressed endosialin could bind with ECM proteins like FN, Col I and Col IV to enhance cell adhesion and migration, or promote the interaction between ITGB1 and ECM proteins, activate the FAK-paxillin pathway, and promote the formation of focal adhesion and metastasis.
Paper: Endosialin in Cancer: Expression Patterns, Mechanistic Insights, and Therapeutic Approaches. Shiqi Lu, et al. Theranostics. 2024;14(1):379-391. PMC10750205, F1
Pathway figure: Endosialin in Cancer: Expression Patterns, Mechanistic Insights, and Therapeutic Approaches
